Cyp46a1 (Cholesterol 24-hydroxylase, Q9WVK8, 1), Mus musculus

Lipid metabolism enzyme curated in SwissLipids (SLP:000001221). Curated reactions: 1.

1. O2 + cholesterol + reduced-[NADPH--hemoprotein reductase] => (24S)-24-hydroxycholesterol + H2O + oxidized-[NADPH--hemoprotein reductase] + H+ (RHEA:22717)